EC 1.1.1.205: IMP dehydrogenase (BRENDA) (part 1 of 15)
Synonyms: A1S_3321, BTH_I2056, class I IMPDH, class II IMPDH, dehydrogenase, inosinate, DR63_268, EC 1.2.1.14, GBAA_0008, guaB, guaB2, IMD2, IMD3, IMD4, IMP dehydrogenase, IMP DH, IMP oxidoreductase, IMP-DH, IMP:NAD oxidoreductase, IMP:NAD+ oxidoreductase, IMPD, IMPDH, IMPDH II, IMPDH-1, IMPDH-B, IMPDH-S, IMPDH1, IMPDH2, IMPDHA, IMPDHab, IMPDHba, IMPDHbt, IMPDHI, IMPDHII, IMPDHkp, IMPDHlpp, IMPDHnm, IMPDHpa, inosinate dehydrogenase, inosine 5' monophosphate dehydrogenase, inosine 5'-monophosphate dehydrogenase, inosine 5'-monophosphate dehydrogenase 2, inosine 5'-phosphate dehydrogenase, inosine 5-monophosphate dehydrogenase, inosine 5-monophosphate dehydrogenase 2, inosine 5-monophosphate dehydrogenase type I, inosine 5’ -monophosphate dehydrogenase, inosine 5’-monophosphate dehydrogenase 2, inosine monophosphate dehydrogenase, inosine monophosphate dehydrogenase-1, inosine monophosphate dehydrogenase-2, inosine monophosphate oxidoreductase, inosine-5'-monophosphate dehydrogenase, inosine-5'-phosphate dehydrogenase, inosine-5-monophosphate dehydrogenase, inosinic acid 5’-monophosphate dehydrogenase, inosinic acid dehydrogenase, lpg1723, mpaF, NMC1103, Raspberry protein, Rv3411c, SOI12, Superoxide-inducible protein 12, type 1 inosine monophosphate, type 2 inosine monophosphate dehydrogenase
BRENDA pathways: purine metabolism
KEGG pathways: Biosynthesis of secondary metabolites; Drug metabolism - other enzymes; Purine metabolism
MetaCyc pathways: adenosine nucleotides degradation I; guanosine ribonucleotides de novo biosynthesis; inosine 5'-phosphate degradation

Protein in Homo sapiens: studied in [Collart 1988, Lui 1984, Weber 1989, Yamada 1990, Holmes 1974, Nelson 1996, Goldstein 1999, Hedstrom 1999, Digits J.A.; Hedstrom L. 1999, Albrecht 2000, Buckley 2005, Dubsky 2006, Hedstrom 2006, Chong 2006, Rejman 2006, Vethe 2006, Chen 2007a, Chen 2007b, Spellicy 2007, Vethe 2007, Pimkin 2009a, Riera 2008, Gensburger 2009, Mino 2009, Winnicki 2010]; studied in [Brandhorst 2008, Glander 2009, Dairaku 2010, Maiguma 2010, Anthony 2017]; type I and type II [Hager 1995]; type II [Xiang 1996, Griesmacher 1997, Carr 1993, Barnes 2001]; mutants of type II; type II [Farazi 1997]; IMPDH2 (P12268) (type II) [Colby 1999]; type I and type II isozymes [McLean 2004, Franchetti 2005, Watterson 2003, Beevers 2006, Watkins 2006]; IMPDH1 (P20839) (type I isozyme) [Mortimer 2005]; isozyme IMPDH II [Iwanowicz 2003]; IMPDH II [Dhar 2003]; type II isozyme [Birch 2005]; type II IMPDH isozyme [Ji 2006]; isozyme IMPDH2 [Penuelas 2005]; type 1 enzyme, retinal-specific isoforms IMPDH1(546) and IMPDH1(595) and canonical isoform IMPDH1(514) [Xu 2008]; IMPDH2 (P12268) [Chen 2008, Bairagya 2009, Calise 2016, Dunkern 2014, Lee 2020, Yu 2019, BRENDA reference 760962, Johnson 2020, BRENDA reference 761611, Fernandez-Justel 2019]; thiopurine-treated patients with inflammatory bowel disease [Haglund 2008]; isoforms IMPDH1 and IMPDH2 [Bremer 2007]; patients with kidney transplantation [Sanquer 2008]; IMPDH type II [Wang 2007]; stable kidney transplant recipients [Patel 2007]; renal transplant patients [Bremer 2008]; IMPDH2 (P12268), IMPDH1 (P20839) [Hedstrom 2009, Shu 2008, Huang 2018]; IMPDH2 (P12268), IMPDH1 (P20839) (IMPDH2 (P12268): IMPDH 2; IMPDH1 (P20839): IMPDH 1) [Mitsuhashi 2010]; IMPDH2 (P12268), IMPDH1 (P20839) (IMPDH2 (P12268): isoform IMPDH 2; IMPDH1 (P20839): isoform IMPDH 1) [Felczak 2011]; IMPDH2 (P12268), IMPDH1 (P20839) (IMPDH2 (P12268): IMPDH2; IMPDH1 (P20839): IMPDH1) [Chen 2010, BRENDA reference 740801, Cholewinski 2015]; IMPDH2 (P12268), IMPDH1 (P20839) (IMPDH2 (P12268): isoform IMPDH2; IMPDH1 (P20839): isoform IMPDH1) [Thomas 2012]
Reaction and mechanism in Homo sapiens: IMP + NAD+ + H2O = XMP + NADH + H+ (ordered sequential mechanism) [Holmes 1974]; IMP + NAD+ + H2O = XMP + NADH + H+ (IMP binds first, XMP is released last) [Holmes 1974]; IMP + NAD+ + H2O = XMP + NADH + H+ reaction and kinetic mechanism, an Arg residue is involved in catalysis as general base [Hedstrom 2006]
Natural substrates and products in Homo sapiens: inosine 5'-phosphate + NAD+ + H2O -> xanthosine 5'-phosphate + NADH (rate-limiting step of the de novo guanine nucleotide biosynthesis) [Weber 1989, McLean 2004, Iwanowicz 2003, Beevers 2006, Watkins 2006, Vethe 2006]; increased activities of IMP DH and GMP synthase and in the elevated concentrations of guanylates in hepatomas and other tumor cells [Weber 1989]; inosine 5'-phosphate + NAD+ + H2O -> xanthosine 5'-phosphate + NADH (the enzyme performs the rate-limiting step in guanine nucleotide biosynthesis) [Mortimer 2005]; enzyme mutations are involved in autosomal dominant retinitis pigmentosa, pathological mechanism, overview [Mortimer 2005]; inosine 5'-phosphate + NAD+ + H2O => xanthosine 5'-phosphate + NADH (rate-limiting step of the de novo guanine nucleotide biosynthesis) [Franchetti 2005, Dhar 2003, Watterson 2003]; inosine 5'-phosphate + NAD+ + H2O -> xanthosine 5'-phosphate + NADH [Birch 2005]; enzyme inhibition by mycophenolic acid impairs maturation and function of dendritic cells due to low GTP levels and reduced expression of CD80, CD40, CD86, CD54, and CD83 in dendritic cells, accompanied by a decreased capacity to stimulate T-lymphocytes [Dubsky 2006]; inosine 5'-phosphate + NAD+ + H2O <=> xanthosine 5'-phosphate + NADH [Hedstrom 2006]; the enzyme is rate-limiting in the de novo synthesis of guanine nucleotides [Ji 2006]; isozyme IMPDH-1 is essential for T lymphocyte development, enzyme inhibitor mycophenolic acid inhibits tumor-associated angiogenesis [Chong 2006]; inhibition of the enzyme in K562 cells sensitizes the before resistant cells to methotrexate [Penuelas 2005]; IMP + NAD+ + H2O <=> XMP + NADH + H+ [Calise 2016]; IMP + NAD+ + H2O -> XMP + NADH + H+ [BRENDA reference 740801, Cholewinski 2015, Lee 2020, Huang 2018, Yu 2019, BRENDA reference 760962, Johnson 2020, BRENDA reference 761611, Fernandez-Justel 2019, Anthony 2017]; IMP + NAD+ -> XMP + NADH + H+ [Dunkern 2014]
Substrates and products in Homo sapiens: inosine 5'-phosphate + NAD+ + H2O -> xanthosine 5'-phosphate + NADH [Collart 1988, Lui 1984, Yamada 1990, Holmes 1974, Colby 1999, McLean 2004, Mortimer 2005, Iwanowicz 2003, Beevers 2006, Watkins 2006, Vethe 2006, Xu 2008, Wang 2007, Shu 2008, Brandhorst 2008, Glander 2009]; the enzyme binds both RNA and DNA in vitro and in vivo [McLean 2004]; ssDNA and RNA binding of wild-type and mutant IMPDH1s [Mortimer 2005]; inosine 5'-phosphate + NAD+ + H2O => xanthosine 5'-phosphate + NADH [Franchetti 2005, Dhar 2003, Watterson 2003]; inosine 5'-phosphate + NAD+ + H2O <=> xanthosine 5'-phosphate + NADH [Hedstrom 2006]; the enzyme interacts with GTP which leads to formation of linear arrays, GTP reverses the enzyme aggregation by inhibitor mycophenolic acid [Ji 2006]; inosine 5'-phosphate + NAD+ + H2O -> xanthosine 5'-phosphate + NADH + H+ [Pimkin 2009a, Hedstrom 2009, Gensburger 2009]; inosine 5'-phosphate + acetylpyridine adenine dinucleotide + H2O -> xanthosine 5'-phosphate + reduced acetylpyridine adenine dinucleotide [Riera 2008]; inosine 5'-phosphate + NAD+ + H2O -> xanthosine 5'-phosphate + NADH + H+ (IMPDH catalyzes a dehydrogenase reaction and a hydrolysis reaction, a redox step producing NADH and the covalent intermediate E-xanthosine 5'-monophosphate* and a hydrolysis step that produces xanthosine 5'-monophosphate. The enzyme toggles between the open conformation required for the dehydrogenase reaction and the closed conformation of the hydrolase reaction by moving a mobile flap into the NAD site. The dehydrogenase and hydrolase reactions display significant differences in the host (Homo sapiens) and parasite (Cryptosporidium parvum) enzymes, in keeping with the phylogenetic and structural divergence of their active sites) [Riera 2008]; inosine 5'-phosphate + NAD+ -> xanthosine 5'-phosphate + NADH + H+ [Chen 2010]; IMP + beta-NAD+ + H2O -> XMP + beta-NADH + H+ [BRENDA reference 740801]; assay method optimization. XMP detection and quantification by anion exchange chromatography [BRENDA reference 740801]; the enzyme does not hydrolyze oxanosine monophosphate [Yu 2019]
Cofactors in Homo sapiens: NAD+ [Collart 1988, Lui 1984, Weber 1989, Yamada 1990, Holmes 1974, McLean 2004, Mortimer 2005, Franchetti 2005, Iwanowicz 2003, Dhar 2003, Birch 2005, Watkins 2006, Hedstrom 2006, Vethe 2006, Pimkin 2009a, Riera 2008, Hedstrom 2009, Gensburger 2009, Brandhorst 2008, Glander 2009, Calise 2016, Dunkern 2014, Cholewinski 2015, Lee 2020, Huang 2018]; NAD+ [Yu 2019, BRENDA reference 760962, Johnson 2020, BRENDA reference 761611, Fernandez-Justel 2019, Anthony 2017]; NAD+ (dependent on) [Watterson 2003, Beevers 2006, Shu 2008]; NADH [Hedstrom 2006, Calise 2016]; involvement of three conserved water molecules (W(L), W(M), and W(C)) in the recognition of catalytic residues (R 322, D 364, and N 303) to cofactor [Bairagya 2009]; NAD+ (comparison between the NAD+ binding sites of human IMPDHs and Mycobacterium tuberculosis IMPDH) [Chen 2010]; beta-NAD+ [BRENDA reference 740801]
Metals and ions in Homo sapiens: K+ (monovalent cation required for maximal activity) [Holmes 1974]; NH4+ (K+ can be partially replaced by NH4+) [Holmes 1974]; K+ (requirement, maximal activity at 20 mM) [Xiang 1996]; Tl+ (activation, maximal activity at 5 mM) [Xiang 1996]; K+ (enhances inosine 5'-phosphate bound at a stoichiometry of four sites per tetramer and the affinity of the type 2 isozyme by 2fold) [Pimkin 2009a]; Na+ (activates type 2 isozyme) [Pimkin 2009a]; NH4+ (activates type 2 isozyme) [Pimkin 2009a]; Rb+ (activates type 2 isozyme) [Pimkin 2009a]; K+ (activates) [Hedstrom 2009]; Li+ has no effect on activity of IMPDH2 [Hedstrom 2009]; Na+ (activates) [Hedstrom 2009]; NH4+ (activates) [Hedstrom 2009]; Rb+ (activates) [Hedstrom 2009]; Tl+ (activates) [Hedstrom 2009]; Mg2+ (1 mM used in assay conditions) [Fernandez-Justel 2019]
Activators (+) in Homo sapiens: ATP (allosteric activator of the enzyme) [Ji 2006]; mycophenolate mofetil (median IMPDH activity in erythrocytes is 1.73times higher in mycophenolate mofetil positive than in mycophenolate mofetil negative kidney transplant recipients. Predose IMPDH activity in erythrocytes is induced slowly by mycophenolate mofetil therapy and is dependent on mycophenolic acid, phenolic and acyl glucuronides in stable kidney transplant recipients) [Mino 2009]; ADP [Fernandez-Justel 2019]; AMP [Fernandez-Justel 2019]; ATP shows no significant effect on the catalytic activity of the enzyme [Fernandez-Justel 2019]
Inhibitors (-) in Homo sapiens: tiazofurin (decrease of cell growth) [Lui 1984]; NADH (mixed inhibition type versus inosine 5'-phosphate and NAD+) [Weber 1989]; thiazole-4-carboxamide adenine dinucleotide (i.e. TAD, mixed inhibition type versus inosine 5'-phosphate and NAD+) [Weber 1989]; tiazofurin (i.e. 2-beta-D-ribofuranosyl-thiazole-4-carboxamide, overview: clinical and molecular impact of inhibition; the drug is tested in clinical use to treat acute myelocytic leukemia, AML, detailed overview, tiazofurin treatment may result in induced differentiation of leukemic leukocytes in patients, incubation of K-562 cells with tiazofurin produces inhibition of IMP DH and decreases GTP concentration, these biochemical alterations are followed by a decrease in the expression of as proto-oncogene which is followed by induced differentiation of these cells, biochemical mechanism, overview) [Weber 1989]; xanthosine 5'-phosphate (competitive versus inosine 5'-phosphate but noncompetitive versus NAD+) [Weber 1989]; NADH [Yamada 1990, Carr 1993]; ribavirin 5'-monophosphate (competitive with respect to IMP) [Yamada 1990]; thiazole-4-carboxamide adenine dinucleotide (inhibitory mechanism) [Yamada 1990]; tiazofurin [Yamada 1990, Rejman 2006, Penuelas 2005, Hedstrom 2009, Shu 2008, Cholewinski 2015]; xanthosine 5'-phosphate [Yamada 1990, Carr 1993]; 6-mercaptopurine ribonucleotide [Holmes 1974]; allopurinol ribonucleotide [Holmes 1974]; AMP [Holmes 1974]; GMP [Holmes 1974, Dunkern 2014, Yu 2019]; inhibition by purine and pyrimidine compounds [Holmes 1974]; Mycophenolic acid [Holmes 1974, Digits J.A.; Hedstrom L. 1999, Birch 2005, Buckley 2005, Rejman 2006, Penuelas 2005, Chen 2008, Wang 2007, Pimkin 2009a, Hedstrom 2009, Winnicki 2010, Glander 2009, Mitsuhashi 2010, Calise 2016, Cholewinski 2015, Lee 2020, Huang 2018]; xanthosine 5'-phosphate (competitive with respect to IMP) [Holmes 1974, Xiang 1996]; mycophenolic acid and it's nuclear variants [Nelson 1996]; NADH (non competitive with respect to K+, IMP and NAD) [Xiang 1996]; Mycophenolic acid (50% inhibition at 0.00025 mM, human plasma or serum reduces the inhibition) [Griesmacher 1997]; mycophenolic acid glucuronide (80% inhibition at 0.2 mM, human plasma or serum reduces the inhibition) [Griesmacher 1997]; Mycophenolic acid (mutants have increased Ki for MPA) [Farazi 1997]; Mycophenolic acid (type II enzyme is 4.8fold more sensitive than type I) [Carr 1993]; benzamide riboside (NAD+ binding site inhibitor) [Goldstein 1999]
Inhibitors (-) in Homo sapiens: mycophenolate mofetil (NAD+ binding site inhibitor) [Goldstein 1999]; overview [Hedstrom 1999]; 6-ethoxycarbonyl-3,3-disubstituted-1,5-diazabicyclo[3.1.0.]hexane-2,4-diones inhibit type II enzyme [Barnes 2001]; no enzyme inhibition by nucleic acids [McLean 2004]; NAD+ [Mortimer 2005, Pimkin 2009a, Chen 2010]; 2'-methylthiazole-4-carboxamide adenine dinucleotide (noncompetitive inhibition, less cytotoxic against K562 tumor cells) [Franchetti 2005]; 3'-methylthiazole-4-carboxamide adenine dinucleotide (noncompetitive inhibition, less cytotoxic against K562 tumor cells) [Franchetti 2005]; beta-methylene-TAD (noncompetitive inhibition) [Franchetti 2005]; thiazole-4-carboxamide adenine dinucleotide (i.e. TAD, synthesis, noncompetitive inhibition, conformational analysis, and biological activity of inhibitor analogues, overview, TAD binds to the NAD+ binding site with out isozyme specificity, mechanism and molecular modeling using the enzyme crystal structure, overview, cytotoxic against K562 tumor cells) [Franchetti 2005]; tiazofurin (noncompetitive inhibition, cytotoxic against K562 tumor cells) [Franchetti 2005]; (2E)-3-furan-2-yl-N-[3-methoxy-4-(1,3-oxazol-5-yl)phenyl]prop-2-enamide (isozyme IMPDH II IC50: 28 nM) [Iwanowicz 2003]; (2E)-3-furan-2-yl-N-[4-(4-methyl-1,3-oxazol-5-yl)phenyl]prop-2-enamide (isozyme IMPDH II IC50: 0.002 mM) [Iwanowicz 2003]; 1-(3-methylphenyl)-3-[4-(1,3-oxazol-5-yl)phenyl]urea (isozyme IMPDH II IC50: 640 nM) [Iwanowicz 2003]; 1-[3-chloro-4-(1,3-oxazol-5-yl)phenyl]-3-(3-methylphenyl)urea (isozyme IMPDH II IC50: 43 nM) [Iwanowicz 2003]; 1-[3-methoxy-4-(1,3-oxazol-5-yl)phenyl]-3-(3-methylphenyl)urea (isozyme IMPDH II IC50: 19 nM) [Iwanowicz 2003]; 1-[4-(4-methyl-1,3-oxazol-5-yl)phenyl]-3-(3-methylphenyl)urea (isozyme IMPDH II IC50: 500 nM) [Iwanowicz 2003]; 2-(1,3-oxazol-5-yl)-5-[(5-phenyl-1,3-oxazol-2-yl)amino]phenol (isozyme IMPDH II IC50: 0.0016 mM) [Iwanowicz 2003]; 2-cyano-1-[3-methoxy-4-(1,3-oxazol-5-yl)phenyl]-3-phenylguanidine (isozyme IMPDH II IC50: 240 nM) [Iwanowicz 2003]; 2-hydroxy-N-[2-(2-[[3-methoxy-4-(1,3-oxazol-4-yl)phenyl]amino]-1,3-oxazol-5-yl)phenyl]-N-methylacetamide (isozyme IMPDH II IC50: 41 nM) [Iwanowicz 2003]; 3-hydroxy-N-methyl-N-[2-(2-[[3-methyl-4-(1,3-oxazol-5-yl)phenyl]amino]-1,3-oxazol-5-yl)phenyl]propanamide (isozyme IMPDH II IC50: 100 nM) [Iwanowicz 2003]; 3-hydroxy-N-[2-(2-[[3-methoxy-4-(1,3-oxazol-5-yl)phenyl]amino]-1,3-oxazol-5-yl)phenyl]-N-methylpropanamide (isozyme IMPDH II IC50: 21 nM) [Iwanowicz 2003]
Inhibitors (-) in Homo sapiens: 7-methoxy-6-(1,3-oxazol-4-yl)-2-phenylquinolin-4(1H)-one (isozyme IMPDH II IC50: 210 nM) [Iwanowicz 2003]; 7-methoxy-6-(1,3-oxazol-5-yl)-2-phenoxyquinolin-4(1H)-one (isozyme IMPDH II IC50: 8 nM) [Iwanowicz 2003]; determination and analysis of structure-activity relationships of the different inhibitor molecules, overview [Iwanowicz 2003]; Mycophenolic acid (key binding interactions for the benzofuranone residue mycophenolic acid and the N-[3-methoxy-4-(5-oxazolyl)phenyl] fragment of VX-497, the benzofuranone ring mycophenolic acid binds in a spatially restricted region of the NAD+ binding site packing with the hypoxanthine ring xanthosine 5'-phosphate, the carbonyl oxygen and hydroxy residues are involved in a hydrogen bond array that involves Gly326, Thr333 and Gln441, the appending methyl substituent of the benzofuranone system, resides in a small hydrophobic pocket defined by the planes of Asn303 amide and Arg322 guanidine, the phenyl oxazole moiety of VX-497 binds in the same region as the benzofuranone ring of mycophenolic acid, forming hydrogen bonds between the oxazole nitrogen and oxygen with Gly326 and possibly Thr333, respectively, the methoxy residue binds in the same pocket as the benzofuranone methyl in mycophenolic acid) [Iwanowicz 2003]; N-methyl-N'-[4-(1,3-oxazol-5-yl)phenyl]-6-phenyl-1,3,5-triazine-2,4-diamine (isozyme IMPDH II IC50: 0.005 mM) [Iwanowicz 2003]; N-methyl-N'-[4-(4-methyl-1,3-oxazol-5-yl)phenyl]-6-phenyl-1,3,5-triazine-2,4-diamine (isozyme IMPDH II IC50: 0.005 mM) [Iwanowicz 2003]; N-methyl-N-[2-(2-[[3-methyl-4-(1,3-oxazol-5-yl)phenyl]amino]-1,3-oxazol-5-yl)phenyl]-3-morpholin-4-ylpropanamide (isozyme IMPDH II IC50: 45 nM) [Iwanowicz 2003]; N-tert-butyl-N'-[3-chloro-4-(1,3-oxazol-5-yl)phenyl]ethanediamide (isozyme IMPDH II IC50: 55 nM) [Iwanowicz 2003]; N-tert-butyl-N'-[3-methoxy-4-(1,3-oxazol-5-yl)phenyl]ethanediamide (isozyme IMPDH II IC50: 10 nM) [Iwanowicz 2003]; N-tert-butyl-N'-[4-(1,3-oxazol-5-yl)phenyl]ethanediamide (isozyme IMPDH II IC50: 0.005 mM) [Iwanowicz 2003]; N-tert-butyl-N'-[4-(4-methyl-1,3-oxazol-5-yl)phenyl]ethanediamide (isozyme IMPDH II IC50: 0.005 mM) [Iwanowicz 2003]; N-[2-(2-[[3-(chloromethyl)-4-(1,3-oxazol-5-yl)phenyl]amino]-1,3-oxazol-5-yl)phenyl]-N-methyl-3-morpholin-4-ylpropanamide (isozyme IMPDH II IC50: 47 nM) [Iwanowicz 2003]; N-[2-(2-[[3-bromo-4-(1,3-oxazol-5-yl)phenyl]amino]-1,3-oxazol-5-yl)phenyl]-3-hydroxy-N-methylpropanamide (isozyme IMPDH II IC50: 28 nM) [Iwanowicz 2003]

References:
[Collart 1988] Collart, F.R.; Huberman, E. Cloning and sequence analysis of the human and Chinese hamster inosine-5-monophosphate dehydrogenase cDNAs (1988), J. Biol. Chem., 263, 15769-15772.
[Lui 1984] Lui, M.S.; Faderan, M.A.; Liepnieks, J.J.; Natsumeda, Y.; Olah, E.; Jayaram, H.N.; Weber, G. Modulation of IMP dehydrogenase activity and guanylate metabolism by tiazofurin (2-beta-D-ribofuranosylthiazole-4-carboxamide) (1984), J. Biol. Chem., 259, 5078-5082.
[Weber 1989] Weber, G.; Yamaji, Y.; Olah, E.; Natsumeda, Y.; Jayaram, H.N.; Lapis, E.; Zhen, W.; Prajda, N.; Hoffman, R.; Tricot, G.J. Clinical and molecular impact of inhibition of IMP dehydrogenase activity by tiazofurin (1989), Adv. Enzyme Regul., 28, 335-356.
[Yamada 1990] Yamada, Y.; Goto, H.; Yoshino, M.; Ogasawara, N. IMP dehydrogenase and action of antimetabolites in human cultured blast cells (1990), Biochim. Biophys. Acta, 1051, 209-214.
[Holmes 1974] Holmes, E.W.; Pehlke, D.M.; Kelley, W.N. Human IMP dehydrogenase. Kinetics and regulatory properties (1974), Biochim. Biophys. Acta, 364, 209-217.
[Hager 1995] Hager, P.W.; Collafrt, F.R.; Huberman, E.; Bitchell, B.S. Recombinant human inosine monophosphate dehydrogenase type I and type II proteins (1995), Biochem. Pharmacol., 49, 1323-1329.
[Nelson 1996] Nelson, P.H.; Carr, S.F.; Devens, B.H.; Eugui, E.M.; Franco, F.; Gonzalez, C.; Hawley, R.C.; Loughhead, D.G.; Milan, D.J.; Papp, E.; Patterson, J.W.; Rouhafza, S.; Sjogren, E.B.; Smith, D.B.; Stephenson, R.A.; Talamas, F.X.; Wastos, A.M.; Weikert, R.J.; Structure-activity relationships for inhibition of inosine monophosphate dehydrogenase by nuclear variants of mycophenolic acid (1996), J. Med. Chem., 39, 4181-4196.
[Xiang 1996] Xiang,B.; Taylor, J.C.; Markham, G.D. Monovalent cation activation and kinetic mechanism of inosine 5'-monophosphate dehydrogenase (1996), J. Biol. Chem., 271, 1435-1440.
[Griesmacher 1997] Griesmacher, A.; Weigel, G.; Seebacher, G.; Muller, M.M. IMP-dehydrogenase inhibition in human lymphocytes and lymphoblasts by mycophenolic acid and mycophenolic acid glucuronide (1997), Clin. Chem., 43, 2312-2317.
[Farazi 1997] Farazi, t.; Leichman, J.; Harris, T.; Cahoon, M.; Hedstrom, L. Isolation and characterization onf mycophenolic acid-resistant mutants of inosine-5'-monophosphate dehydrogenase (1997), J. Biol. Chem., 272, 961-965.
[Carr 1993] Carr, S.F.; Papp, E.; Wu, J.C.; Natsumeda, Y. Characterization of human type I and type II IMP dehydrogenases (1993), J. Biol. Chem., 36, 27286-27290.
[Goldstein 1999] Goldstein, B.M.; Colby, T.D. IMP dehydrogenase: Structural aspects of inhibitor binding (1999), Curr. Med. Chem., 6, 519-536.
[Hedstrom 1999] Hedstrom, L. IMP dehydrogenase: Mechanism of action and inhibition (1999), Curr. Med. Chem., 6, 545-560.
[Digits J.A.; Hedstrom L. 1999] Digits J.A.; Hedstrom L. Species-specific inhibition of inosine 5'-monophosphate dehydrogenase by mycophenolic acid (1999), Biochemistry, 38, 15388-15397.
[Barnes 2001] Barnes, B.J.; Eakin, A.E.; Izydore, R.A.; Hall, I.H. Implications of selective type II IMP dehydrogenase (IPDH) inhibition by the 6-ethoxycarbonyl-3,3-disubstituted-1,5-diazabicyclo[3.1.0.]hexane-2,4-diones on tumor cell death (2001), Biochem. Pharmacol., 62, 91-100.
[Albrecht 2000] Albrecht,W.; Storck, M.; Pretsch, E.; Martin, W.; Abendroth, D. Development and application of a hight-performance liquid chromatography-based assay for determination of the activity of inosine 5'-monophosphate dehydrogenase in whole blood and isolated mononuclear cells (2000), Ther. Drug Monit., 22, 283-294.
[Colby 1999] Colby, T.D.; Vanderveen, K.; Strickler, M.D.; Markham, G.D.; Goldstein, B.M. Crystal structure of human type II inosine monophosphate dehydrogenase: Implications for ligand binding and drug design (1999), Proc. Natl. Acad. Sci. USA, 30, 3531-3536.
[McLean 2004] McLean, J.E.; Hamaguchi, N.; Belenky, P.; Mortimer, S.E.; Stanton, M.; Hedstrom, L. Inosine 5'-monophosphate dehydrogenase binds nucleic acids in vitro and in vivo (2004), Biochem. J., 379, 243-251.
[Mortimer 2005] Mortimer, S.E.; Hedstrom, L. Autosomal dominant retinitis pigmentosa mutations in inosine 5-monophosphate dehydrogenase type I disrupt nucleic acid binding (2005), Biochem. J., 390, 41-47.
[Franchetti 2005] Franchetti, P.; Cappellacci, L.; Pasqualini, M.; Petrelli, R.; Jayaprakasan, V.; Jayaram, H.N.; Boyd, D.B.; Jain, M.D.; Grifantini, M. Synthesis, conformational analysis, and biological activity of new analogues of thiazole-4-carboxamide adenine dinucleotide (TAD) as IMP dehydrogenase inhibitors (2005), Bioorg. Med. Chem., 13, 2045-2053.
[Iwanowicz 2003] Iwanowicz, E.J.; Watterson, S.H.; Guo, J.; Pitts, W.J.; Dhar, T.G.M.; Shen, Z.; Chen, P.; Gu, H.H.; Fleener, C.A.; Rouleau, K.A.; Cheney, D.L.; Townsend, R.M.; Hollenbaugh, D.M. Inhibitors of inosine monophosphate dehydrogenase: SARs about the N-[3-methoxy-4-(5-oxazolyl)phenyl] moiety (2003), Bioorg. Med. Chem. Lett., 13, 2059-2063.
[Dhar 2003] Dhar, T.G.M.; Shen, Z.; Gu, H.H.; Chen, P.; Norris, D.; Watterson, S.H.; Ballentine, S.K.; Fleener, C.A.; Rouleau, K.A.; Barrish, J.C.; Townsend, R.; Hollenbaugh, D.L.; Iwanowicz, E.J. 3-Cyanoindole-based inhibitors of inosine monophosphate dehydrogenase: synthesis and initial structureactivity relationships (2003), Bioorg. Med. Chem. Lett., 13, 3557-3560.
[Watterson 2003] Watterson,S.H.; Carlsen, M.; Dhar, T.G.M.; Shen, Z.; Pitts, W.J.; Guo, J.; Gu, H.H.; Norris, D.; Chorba, J.; Chen, P.; Cheney, D.; Witmer, M.; Fleener, C.A.; Rouleau, K.; Townsend, R.; Hollenbaugh D.L.; Iwanowicz, E.J. Novel inhibitors of IMPDH: a highly potent and selective quinolone-based series (2003), Bioorg. Med. Chem. Lett., 13, 543-546.
[Birch 2005] Birch, H.L.; Buckley, G.M.; Davies, N.; Dyke, H.J.; Frost, E.J.; Gilbert, P.J.; Hannah, D.R.; Haughan, A.F.; Madigan, M.J.; Morgan, T.; Pitt, W.R.; Ratcliffe, A.J.; Ray, N.C.; Richard, M.D.; Sharpe, A.; Taylor, A.J.; Whitworth, J.M.; Williams, S.C. Novel 7-methoxy-6-oxazol-5-yl-2,3-dihydro-1H-quinazolin-4-ones as IMPDH inhibitors (2005), Bioorg. Med. Chem. Lett., 15, 5335-5339.
[Buckley 2005] Buckley, G.M.; Davies, N.; Dyke, H.J.; Gilbert, P.J.; Hannah, D.R.; Haughan, A.F.; Hunt, C.A.; Pitt, W.R.; Profit, R.H.; Ray, N.C.; Richard, M.D.; Sharpe, A.; Taylor, A.J.; Whitworth, J.M.; Williams, S.C. Quinazolinethiones and quinazolinediones, novel inhibitors of inosine monophosphate dehydrogenase: synthesis and initial structure-activity relationships (2005), Bioorg. Med. Chem. Lett., 15, 751-754.
[Beevers 2006] Beevers, R.E.; Buckley, G.M.; Davies, N.; Fraser, J.L.; Galvin, F.C.; Hannah, D.R.; Haughan, A.F.; Jenkins, K.; Mack, S.R.; Pitt, W.R.; Ratcliffe, A.J.; Richard, M.D.; Sabin, V.; Sharpe, A.; Williams, S.C. Low molecular weight indole fragments as IMPDH inhibitors (2006), Bioorg. Med. Chem. Lett., 16, 2535-2538.
[Watkins 2006] Watkins, W.J.; Chen, J.M.; Cho, A.; Chong, L.; Collins, N.; Fardis, M.; Huang, W.; Hung, M.; Kirschberg, T.; Lee, W.A.; Liu, X.; Thomas, W.; Xu, J.; Zeynalzadegan, A.; Zhang, J. Phosphonic acid-containing analogues of mycophenolic acid as inhibitors of IMPDH (2006), Bioorg. Med. Chem. Lett., 16, 3479-3483.
[Dubsky 2006] Dubsky, P.C.; Friedl, J.; Stift, A.; Bachleitner-Hofmann, T.; Jakesz, R.; Gnant, M.F.; Weigel, G. Inosine 5-monophosphate dehydrogenase inhibition by mycophenolic acid impairs maturation and function of dendritic cells (2006), Clin. Chim. Acta, 364, 139-147.
[Hedstrom 2006] Hedstrom, L.; Gan, L. IMP dehydrogenase: structural schizophrenia and an unusual base (2006), Curr. Opin. Chem. Biol., 10, 520-525.
[Ji 2006] Ji, Y.; Gu, J.; Makhov, A.M.; Griffith, J.D.; Mitchell, B.S. Regulation of the interaction of inosine monophosphate dehydrogenase with mycophenolic acid by GTP (2006), J. Biol. Chem., 281, 206-212.
[Chong 2006] Chong, C.R.; Qian, D.Z.; Pan, F.; Wei, Y.; Pili, R.; Sullivan, D.J.; Liu, J.O. Identification of type 1 inosine monophosphate dehydrogenase as an antiangiogenic drug target (2006), J. Med. Chem., 49, 2677-2680.
[Rejman 2006] Rejman, D.; Olesiak, M.; Chen, L.; Patterson, S.E.; Wilson, D.; Jayaram, H.N.; Hedstrom, L.; Pankiewicz, K.W. Novel methylenephosphophosphonate analogues of mycophenolic adenine dinucleotide. Inhibition of inosine monophosphate dehydrogenase (2006), J. Med. Chem., 49, 5018-5022.
[Penuelas 2005] Penuelas, S.; Noe, V.; Morales, R.; Ciudad, C.J. Sensitization of human erythroleukemia K562 cells resistant to methotrexate by inhibiting IMPDH (2005), Med. Sci. Monit., 11, BR6-BR12.
[Vethe 2006] Vethe, N.T.; Mandla, R.; Line, P.D.; Midtvedt, K.; Hartmann, A.; Bergan, S. Inosine monophosphate dehydrogenase activity in renal allograft recipients during mycophenolate treatment (2006), Scand. J. Clin. Lab. Invest., 66, 31-44.
[Xu 2008] Xu, D.; Cobb, G.; Spellicy, C.J.; Bowne, S.J.; Daiger, S.P.; Hedstrom, L. Retinal isoforms of inosine 5-monophosphate dehydrogenase type 1 are poor nucleic acid binding proteins (2008), Arch. Biochem. Biophys., 472, 100-104.
[Chen 2008] Chen, L.; Petrelli, R.; Olesiak, M.; Wilson, D.J.; Labello, N.P.; Pankiewicz, K.W. Bis(sulfonamide) isosters of mycophenolic adenine dinucleotide analogues: Inhibition of inosine monophosphate dehydrogenase (2008), Bioorg. Med. Chem., 16, 7462-7469.
[Haglund 2008] Haglund, S.; Taipalensuu, J.; Peterson, C.; Almer, S. IMPDH activity in thiopurine-treated patients with inflammatory bowel disease - relation to TPMT activity and metabolite concentrations (2008), Br. J. Clin. Pharmacol., 65, 69-77.
[Bremer 2007] Bremer, S.; Rootwelt, H.; Bergan, S. Real-time PCR determination of IMPDH1 and IMPDH2 expression in blood cells (2007), Clin. Chem., 53, 1023-1029.
[Sanquer 2008] Sanquer, S.; Maison, P.; Tomkiewicz, C.; Macquin-Mavier, I.; Legendre, C.; Barouki, R.; Lang, P. Expression of inosine monophosphate dehydrogenase type I and type II after mycophenolate mofetil treatment: a 2-year follow-up in kidney transplantation (2008), Clin. Pharmacol. Ther., 83, 328-335.
[Chen 2007a] Chen, L.; Gao, G.; Felczak, K.; Bonnac, L.; Patterson, S.E.; Wilson, D.; Bennett, E.M.; Jayaram, H.N.; Hedstrom, L.; Pankiewicz, K.W. Probing binding requirements of type I and type II isoforms of inosine monophosphate dehydrogenase with adenine-modified nicotinamide adenine dinucleotide analogues (2007), J. Med. Chem., 50, 5743-5751.
[Chen 2007b] Chen, L.; Wilson, D.; Jayaram, H.N.; Pankiewicz, K.W. Dual inhibitors of inosine monophosphate dehydrogenase and histone deacetylases for cancer treatment (2007), J. Med. Chem., 50, 6685-6691.
[Spellicy 2007] Spellicy, C.J.; Daiger, S.P.; Sullivan, L.S.; Zhu, J.; Liu, Q.; Pierce, E.A.; Bowne, S.J. Characterization of retinal inosine monophosphate dehydrogenase 1 in several mammalian species (2007), Mol. Vis., 13, 1866-1872.
[Wang 2007] Wang, J.; Zeevi, A.; Webber, S.; Girnita, D.M.; Addonizio, L.; Selby, R.; Hutchinson, I.V.; Burckart, G.J. A novel variant L263F in human inosine 5-monophosphate dehydrogenase 2 is associated with diminished enzyme activity (2007), Pharmacogenet. Genomics, 17, 283-290.
[Vethe 2007] Vethe, N.T.; Bremer, S.; Bergan, S. IMP dehydrogenase basal activity in MOLT-4 human leukaemia cells is altered by mycophenolic acid and 6-thioguanosine (2007), Scand. J. Clin. Lab. Invest., 68, 277-285.
[Patel 2007] Patel, C.G.; Richman, K.; Yang, D.; Yan, B.; Gohh, R.Y.; Akhlaghi, F. Effect of Diabetes mellitus on mycophenolate sodium pharmacokinetics and inosine monophosphate dehydrogenase activity in stable kidney transplant recipients (2007), Ther. Drug Monit., 29, 735-742.
[Bremer 2008] Bremer, S.; Mandla, R.; Vethe, N.T.; Rasmussen, I.; Rootwelt, H.; Line, P.D.; Midtvedt, K.; Bergan, S. Expression of IMPDH1 and IMPDH2 after transplantation and initiation of immunosuppression (2008), Transplantation, 85, 55-61.
[Pimkin 2009a] Pimkin, M.; Markham, G. Inosine 5-monophosphate dehydrogenase (2009), Adv. Enzymol. Relat. Areas Mol. Biol., 76, 1-53.
[Riera 2008] Riera, T.V.; Wang, W.; Josephine, H.R.; Hedstrom, L. A kinetic alignment of orthologous inosine-5-monophosphate dehydrogenases (2008), Biochemistry, 47, 8689-8696.
[Hedstrom 2009] Hedstrom, L. IMP dehydrogenase: Structure, mechanism, and inhibition (2009), Chem. Rev., 109, 2903-2928.
[Gensburger 2009] Gensburger, O.; Picard, N.; Marquet, P. Effect of mycophenolate acyl-glucuronide on human recombinant type 2 inosine monophosphate dehydrogenase (2009), Clin. Chem., 55, 986-993.
[Mino 2009] Mino, Y.; Naito, T.; Otsuka, A.; Ozono, S.; Kagawa, Y.; Kawakami, J. Inosine monophosphate dehydrogenase activity depends on plasma concentrations of mycophenolic acid and its glucuronides in kidney transplant recipients (2009), Clin. Chim. Acta, 409, 56-61.
[Bairagya 2009] Bairagya, H.R.; Mukhopadhyay, B.P.; Sekar, K. An insight to the dynamics of conserved water molecular triad in IMPDH II (human): recognition of cofactor and substrate to catalytic Arg 322 (2009), J. Biomol. Struct. Dyn., 27, 149-158.
[Shu 2008] Shu, Q.; Nair, V. Inosine monophosphate dehydrogenase (IMPDH) as a target in drug discovery (2008), Med. Res. Rev., 28, 219-232.
[Winnicki 2010] Winnicki, W.; Weigel, G.; Sunder-Plassmann, G.; Bajari, T.; Winter, B.; Herkner, H.; Sengoelge, G. An inosine 5-monophosphate dehydrogenase 2 single-nucleotide polymorphism impairs the effect of mycophenolic acid (2010), Pharmacogenomics J., 10, 70-76.
[Brandhorst 2008] Brandhorst, G.; Marquet, P.; Shaw, L.M.; Liebisch, G.; Schmitz, G.; Coffing, M.J.; Domke, I.; Streit, F.; Luthe, H.; Oellerich, M. Multicenter evaluation of a new inosine monophosphate dehydrogenase inhibition assay for quantification of total mycophenolic acid in plasma (2008), Ther. Drug Monit., 30, 428-433.
[Glander 2009] Glander, P.; Sombogaard, F.; Budde, K.; van Gelder, T.; Hambach, P.; Liefeldt, L.; Lorkowski, C.; Mai, M.; Neumayer, H.H.; Vulto, A.G.; Mathot, R.A. Improved assay for the nonradioactive determination of inosine 5-monophosphate dehydrogenase activity in peripheral blood mononuclear cells (2009), Ther. Drug Monit., 31, 351-359.
[Mitsuhashi 2010] Mitsuhashi, S.; Takenaka, J.; Iwamori, K.; Nakajima, N.; Ubukata, M. Structure-activity relationships for inhibition of inosine monophosphate dehydrogenase and differentiation induction of K562 cells among the mycophenolic acid derivatives (2010), Bioorg. Med. Chem., 18, 8106-8111.
[Felczak 2011] Felczak, K.; Chen, L.; Wilson, D.; Williams, J.; Vince, R.; Petrelli, R.; Jayaram, H.N.; Kusumanchi, P.; Kumar, M.; Pankiewicz, K.W. Cofactor-type inhibitors of inosine monophosphate dehydrogenase via modular approach: Targeting the pyrophosphate binding sub-domain (2011), Bioorg. Med. Chem., 19, 1594-1605.
[Dairaku 2010] Dairaku, I.; Han, Y.; Yanaka, N.; Kato, N. Inhibitory effect of curcumin on IMP dehydrogenase, the target for anticancer and antiviral chemotherapy agents (2010), Biosci. Biotechnol. Biochem., 74, 185-187.
[Maiguma 2010] Maiguma, T.; Yosida, T.; Otsubo, K.; Okabe, Y.; Sugitani, A.; Tanaka, M.; Oishi, R.; Teshima, D. Evaluation of inosin-5-monophosphate dehydrogenase activity during maintenance therapy with tacrolimus (2010), J. Clin. Pharm. Ther., 35, 79-85.
[Chen 2010] Chen, L.; Wilson, D.J.; Xu, Y.; Aldrich, C.C.; Felczak, K.; Sham, Y.Y.; Pankiewicz, K.W. Triazole-linked inhibitors of inosine monophosphate dehydrogenase from human and Mycobacterium tuberculosis (2010), J. Med. Chem., 53, 4768-4778.
[Thomas 2012] Thomas, E.C.; Gunter, J.H.; Webster, J.A.; Schieber, N.L.; Oorschot, V.; Parton, R.G.; Whitehead, J.P. Different characteristics and nucleotide binding properties of inosine monophosphate dehydrogenase (IMPDH) isoforms (2012), PLoS ONE, 7, e51096.
[Calise 2016] Calise, S.J.; Purich, D.L.; Nguyen, T.; Saleem, D.A.; Krueger, C.; Yin, J.D.; Chan, E.K. Rod and ring formation from IMP dehydrogenase is regulated through the one-carbon metabolic pathway (2016), J. Cell Sci., 129, 3042-3052.
[BRENDA reference 740801] BRENDA reference 740801 
[Dunkern 2014] Dunkern, T.; Chavan, S.; Bankar, D.; Patil, A.; Kulkarni, P.; Kharkar, P.S.; Prabhu, A.; Goebel, H.; Rolser, E.; Burckhard-Boer, W.; Arumugam, P.; Makhija, M.T. Design, synthesis and biological evaluation of novel inosine 5-monophosphate dehydrogenase (IMPDH) inhibitors (2014), J. Enzyme Inhib. Med. Chem., 29, 408-419.
[Cholewinski 2015] Cholewinski, G.; Iwaszkiewicz-Grzes, D.; Prejs, M.; Glowacka, A.; Dzierzbicka, K. Synthesis of the inosine 5'-monophosphate dehydrogenase (IMPDH) inhibitors (2015), J. Enzyme Inhib. Med. Chem., 30, 550-563.
[Lee 2020] Lee, S.; Ku, A.F.; Vippila, M.R.; Wang, Y.; Zhang, M.; Wang, X.; Hedstrom, L.; Cuny, G.D. Mycophenolic anilides as broad specificity inosine-5-monophosphate dehydrogenase (IMPDH) inhibitors (2020), Bioorg. Med. Chem. Lett., 30, 127543 .
[Huang 2018] Huang, F.; Ni, M.; Chalishazar, M.D.; Huffman, K.E.; Kim, J.; Cai, L.; Shi, X.; Cai, F.; Zacharias, L.G.; Ireland, A.S.; Li, K.; Gu, W.; Kaushik, A.K.; Liu, X.; Gazdar, A.F.; Oliver, T.G.; Minna, J.D.; Hu, Z.; DeBerardinis, R.J. Inosine monophosphate dehydrogenase dependence in a subset of small cell lung cancers (2018), Cell Metab., 28, 369-382.e5 .
[Yu 2019] Yu, R.; Kim, Y.; Maltseva, N.; Braunstein, P.; Joachimiak, A.; Hedstrom, L. Oxanosine monophosphate is a covalent inhibitor of inosine 5'-monophosphate dehydrogenase (2019), Chem. Res. Toxicol., 32, 456-466 .
[BRENDA reference 760962] BRENDA reference 760962 
[Johnson 2020] Johnson, M.C.; Kollman, J.M. Cryo-EM structures demonstrate human IMPDH2 filament assembly tunes allosteric regulation (2020), eLife, 9, e53243 .
[BRENDA reference 761611] BRENDA reference 761611 
[Fernandez-Justel 2019] Fernandez-Justel, D.; Nunez, R.; Martin-Benito, J.; Jimeno, D.; Gonzalez-Lopez, A.; Soriano, E.M.; Revuelta, J.L.; Buey, R.M. A nucleotide-dependent conformational switch controls the polymerization of human IMP dehydrogenases to modulate their catalytic activity (2019), J. Mol. Biol., 431, 956-969 .
[Anthony 2017] Anthony, S.; Peterson, J.R.; Ji, Y. Use of inosine monophosphate dehydrogenase activity assay to determine the specificity of PARP-1 inhibitors (2017), Methods Mol. Biol., 1608, 337-342 .